Gmnc, Eif2ak3, Ern1 mouse PMID:30880003
GO-CAM causal activity model. Organism: Mus musculus.
Gene products: Eif2ak3, Ern1, Gorasp2

Steps, upstream to downstream:
1. activity of Gorasp2 [mutant phenotype: PMID 30880003]
   is causally upstream of or within step 2 (interleukin-1 beta production) [mutant phenotype: PMID 30880003]
2. interleukin-1 beta production
   occurs in: macrophage [PMID 30880003]
3. activity of Gorasp2 [mutant phenotype: PMID 30880003]
   is causally upstream of or within step 4 (response to unfolded protein) [mutant phenotype: PMID 30880003]
4. response to unfolded protein
   occurs in: macrophage [PMID 30880003]
5. activity of Ern1 [mutant phenotype: PMID 30880003]
   is causally upstream of or within interleukin-1 beta production [mutant phenotype: PMID 30880003]
6. activity of Eif2ak3 [mutant phenotype: PMID 30880003]
   is causally upstream of or within interleukin-1 beta production [mutant phenotype: PMID 30880003]